Organism: Homo sapiens
Source: CORUM
Cell line: A375M melanoma cells
Purification: coimmunoprecipitation
Reference: PMID 23400877

Subunits (2):
- HOXB7 (homeobox B7): Homeobox protein Hox-B7
- PBX2 (PBX homeobox 2): Pre-B-cell leukemia transcription factor 2

Complex: HOXB7-PBX2 complex
The HOXB7/PBX2 dimer acts as a positive transcriptional regulator of the oncogenic microRNA-221 and -222.(PMID:23400877)
Functions: regulation of miRNA transcription
Disease: HXR9 treatment results in the downregulation of miR-221 and 222 in human melanoma cells as a consequence of HOXB7/PBX2 heterodimer disruption and the subsequent degradation of HOXB7 and PBX2 proteins. (PMID:23400877)
